Regulon: CzrA regulon
Organism: Bacillus clausii KSM-K16
Source: RegPrecise 3
Regulator type: Transcription factor
Regulation mode: repressor
Size: 2 genes in 1 operons
Method: comparative genomics reconstruction; positions are relative to the first gene's start codon
Biological process: Zinc resistance; Nickel resistance; Copper resistance; Cobalt resistance; Cadmium resistance
Effector: Zinc ion, (Zn2+); Silver ion, (Ag+); Nickel ion, (Ni2+); Copper ion, (Cu2+); Cobalt ion, (Co2+); Cadmium, ion (Cd2+)
Regulator family: ArsR
Regulator locus tag: ABC3390
Regulog: CzrA - Bacillales

Regulated operons:
Operon czrA-czcD
  Site: AATATGAACATATAATCATATA at -36 (score 6.8)
  czrA (ABC3390): Transcriptional repressor of multiple metal-sensing, ArsR family
  czcD (ABC3389): Cation diffusion facilitator family transporter
